STMN2 (stathmin-like 2)
Signalling relations curated in SPIKE. Organism: Homo sapiens.

Interacts with: TEX11 (IP) [PMID 16189514, 16713569]; GPRASP1 (IP) [PMID 16169070]; RGS20 (IP) [PMID 16189514]; EEF1A1 (IP) [PMID 16169070]; VOPP1 (Y2H) [PMID 16169070]; CCR5 (Y2H) [PMID 17145710]